Regulator: Amylin receptor 1 complex
Type: complex
Organism: Homo sapiens
Identifier: SIGNOR-C666
Members: RAMP1, CALCR

Targets:
1. Amylin receptor 1 complex (complex) up-regulates the activity of GNAS by binding. PMID 35324283